Regulon: SEF1 regulon
Species: Candida glabrata CBS138
Database: YEASTRACT+
Systematic name: CAGL0A04455g
Targets: 432 genes: 0 with DNA binding evidence, 432 with expression evidence, 0 with both
Sign: positive means that the factor raises the gene's expression

RT-PCR - wt vs TF mutant (indirect evidence; PMID 27795405). Strain CBS138. Condition: Iron starvation (iron-free SD medium). Genes positively regulated (3):
ACO1, ISA1, IDH2

Microarray analysis - WT vs TF Deletion (indirect evidence; PMID 27795405). Strain ATCC 2001. Condition: Grown overnight in SD medium, then 10⁷ cells/ml were cultured in iron-free citrate-buffered SD (pH 5.8) supplemented with 5 µM FeCl3 and grown for 4 h at 37°C and 180 rpm, followed by 4 h in iron-free SD (iron starvation condition). Transcription factor gene deletion. Genes positively regulated (31):
ACO1, AQR1, CAGL0A00561g, SEF1, CAGL0B03899g, ISA1, CAGL0E05456g, CAGL0E06468g, CAGL0F02233g, CAGL0F03707g, CAGL0G01276g, IDH1, CAGL0G08195g, AFT2, CAGL0H07601g, CAGL0I04664g, IDH2, CAGL0I10989g, ICL1, CAGL0J11396g, CAGL0J11682g, CAGL0K04675g, CAGL0K05621g, CAGL0L05192g, CAGL0L12012g,
CAGL0M02629g, CAGL0M07029g, CDR1, RPP0, SSB2, TPO1_2

Microarray analysis - WT vs TF Deletion (indirect evidence; PMID 27795405). Strain ATCC 2001. Condition: Grown overnight in SD medium, then 10⁷ cells/ml were cultured in iron-free citrate-buffered SD (pH 5.8) supplemented with 5 µM FeCl3 and grown for 4 h at 37°C and 180 rpm. Transcription factor gene deletion. Genes positively regulated (13):
SEF1, CAGL0C01617g, CAGL0C04895g, ROX1, ISA1, IDH1, CAGL0H05951g, CAGL0I05082g, CAGL0I08943g, CAGL0J07980g, GAP1, CAGL0L09108g, ERG8

Microarray analysis - WT vs TF Deletion (indirect evidence; PMID 27795405). Strain ATCC 2001. Condition: Grown overnight in SD medium, then 10⁷ cells/ml were cultured in iron-free citrate-buffered SD (pH 5.8) supplemented with 5 µM FeCl3 and grown for 4 h at 37°C and 180 rpm, followed by 1 h in iron-free SD (iron starvation condition). Transcription factor gene deletion. Genes positively regulated (128):
ACO1, ALA1, ARG8, CAGL0A00165g, CKB1, CAGL0A00473g, CAGL0A01045g, CAGL0A02365g, CAGL0A04213g, SEF1, CAGL0B00880g, CAGL0B01903g, CAGL0B03509g, CAGL0B04015g, CAGL0C01661g, CAGL0C01925g, CAGL0C02475g, CAGL0C03003g, CAGL0C03135g, CAGL0C03355g, CAGL0D00836g, CAGL0D00902g, CAGL0D01650g, CAGL0D02992g, CAGL0D03498g,
CAGL0D04004g, CAGL0D06160g, CAGL0E01067g, CAGL0E01947g, ISA1, CAGL0F04587g, CAGL0F05269g, CAGL0F05643g, CAGL0F06237g, CAGL0F06853g, CAGL0G00154g, CAGL0G00902g, CAGL0G02299g, IDH1, CAGL0G02783g, CAGL0G07084g, CAGL0G07535g, CAGL0G08195g, CAGL0G09757g, CAGL0H01067g, CAGL0H01595g, CAGL0H02079g, CAGL0H04807g, CAGL0H05093g, DEP1,
CAGL0H07161g, CAGL0H07183g, CAGL0H07425g, CAGL0H10098g, CAGL0I01386g, CAGL0I02926g, CAGL0I03366g, CAGL0I04972g, CAGL0I05874g, IDH2, CAGL0I07535g, CAGL0I07667g, CAGL0I08415g, CAGL0I08569g, CAGL0I08987g, CAGL0I10791g, CAGL0J00605g, CAGL0J01155g, CAGL0J01485g, CAGL0J01848g, CAGL0J02112g, CAGL0J02222g, CAGL0J02750g, CAGL0J02816g, CAGL0J03124g,
CAGL0J03696g, CAGL0J04928g, CAGL0J05698g, CAGL0J05786g, CAGL0J06732g, CAGL0J07326g, CAGL0J07458g, CAGL0J08888g, CAGL0J11264g, CAGL0K00429g, CAGL0K00957g, CAGL0K01551g, CAGL0K02233g, CAGL0K02937g, CAGL0K05049g, CAGL0K06413g, CAGL0K10472g, CAGL0L03806g, CAGL0L03872g, CAGL0L04950g, CAGL0L05544g, CAGL0L06710g, CAGL0L06754g, CAGL0L08206g, CAGL0L08228g,
CAGL0L09108g, CAGL0L09669g, CAGL0L10021g, CAGL0L10516g, CAGL0L10846g, FPR4, CAGL0M01496g, CAGL0M03201g, CAGL0M03641g, CAGL0M03927g, CAGL0M05907g, CAGL0M06479g, CAGL0M06589g, CAGL0M07942g, CAGL0M08030g, CAGL0M08448g, CAGL0M10197g, CAGL0M10747g, CAGL0M12122g, CAGL0M12639g, CCA1, CDC53, CYN1, FES1, HYM1,
MTD1, PEX21, TRR2

Microarray analysis - WT vs TF Deletion (indirect evidence; PMID 27795405). Strain ATCC 2001. Condition: Grown overnight in SD medium, then 10⁷ cells/ml were cultured in iron-free citrate-buffered SD (pH 5.8) supplemented with 5 µM FeCl3 and grown for 4 h at 37°C and 180 rpm, followed by 2 h in iron-free SD (iron starvation condition). Transcription factor gene deletion. Genes positively regulated (128):
ACO1, ALA1, ARG8, CAGL0A00165g, CKB1, CAGL0A00473g, CAGL0A01045g, CAGL0A02365g, CAGL0A04213g, SEF1, CAGL0B00880g, CAGL0B01903g, CAGL0B03509g, CAGL0B04015g, CAGL0C01661g, CAGL0C01925g, CAGL0C02475g, CAGL0C03003g, CAGL0C03135g, CAGL0C03355g, CAGL0D00836g, CAGL0D00902g, CAGL0D01650g, CAGL0D02992g, CAGL0D03498g,
CAGL0D04004g, CAGL0D06160g, CAGL0E01067g, CAGL0E01947g, ISA1, CAGL0F04587g, CAGL0F05269g, CAGL0F05643g, CAGL0F06237g, CAGL0F06853g, CAGL0G00154g, CAGL0G00902g, CAGL0G02299g, IDH1, CAGL0G02783g, CAGL0G07084g, CAGL0G07535g, CAGL0G08195g, CAGL0G09757g, CAGL0H01067g, CAGL0H01595g, CAGL0H02079g, CAGL0H04807g, CAGL0H05093g, DEP1,
CAGL0H07161g, CAGL0H07183g, CAGL0H07425g, CAGL0H10098g, CAGL0I01386g, CAGL0I02926g, CAGL0I03366g, CAGL0I04972g, CAGL0I05874g, IDH2, CAGL0I07535g, CAGL0I07667g, CAGL0I08415g, CAGL0I08569g, CAGL0I08987g, CAGL0I10791g, CAGL0J00605g, CAGL0J01155g, CAGL0J01485g, CAGL0J01848g, CAGL0J02112g, CAGL0J02222g, CAGL0J02750g, CAGL0J02816g, CAGL0J03124g,
CAGL0J03696g, CAGL0J04928g, CAGL0J05698g, CAGL0J05786g, CAGL0J06732g, CAGL0J07326g, CAGL0J07458g, CAGL0J08888g, CAGL0J11264g, CAGL0K00429g, CAGL0K00957g, CAGL0K01551g, CAGL0K02233g, CAGL0K02937g, CAGL0K05049g, CAGL0K06413g, CAGL0K10472g, CAGL0L03806g, CAGL0L03872g, CAGL0L04950g, CAGL0L05544g, CAGL0L06710g, CAGL0L06754g, CAGL0L08206g, CAGL0L08228g,
CAGL0L09108g, CAGL0L09669g, CAGL0L10021g, CAGL0L10516g, CAGL0L10846g, FPR4, CAGL0M01496g, CAGL0M03201g, CAGL0M03641g, CAGL0M03927g, CAGL0M05907g, CAGL0M06479g, CAGL0M06589g, CAGL0M07942g, CAGL0M08030g, CAGL0M08448g, CAGL0M10197g, CAGL0M10747g, CAGL0M12122g, CAGL0M12639g, CCA1, CDC53, CYN1, FES1, HYM1,
MTD1, PEX21, TRR2

Microarray analysis - WT vs TF Deletion (indirect evidence; PMID 27795405). Strain ATCC 2001. Condition: Grown overnight in SD medium, then 10⁷ cells/ml were cultured in iron-free citrate-buffered SD (pH 5.8) supplemented with 5 µM FeCl3 and grown for 4 h at 37°C and 180 rpm, followed by 30 min in iron-free SD (iron starvation condition). Transcription factor gene deletion. Genes negatively regulated (51):
ADH1, ADH6, AUT4, BMT7, CAGL0A00737g, PEP1, CAGL0A02046g, CAGL0D00990g, CAGL0D01826g, CAGL0D04752g, KRE5, CAGL0G01342g, CAGL0G05962g, CAGL0H03707g, CAGL0H05599g, FLR2, CAGL0H06545g, CAGL0H08998g, CAGL0I01782g, CAGL0I03322g, CAGL0J02552g, CAGL0J03652g, CAGL0J04004g, LAS21, CAGL0J11550g,
CAGL0K00891g, CAGL0K03355g, CAGL0K03421g, CAGL0K03597g, CAGL0K09218g, CAGL0L03894g, CAGL0L10340g, CAGL0M02607g, CAGL0M04345g, CAGL0M05621g, CAGL0M05995g, CAGL0M06853g, CAGL0M09713g, LAC1, NTH1, CAGL0M14025g, CAR2, ENO1, GAS1, GCY1, GND1, PGK1, PYK1, TIF34, YBP1,
ZWF1

Microarray analysis - WT vs TF Deletion (indirect evidence; PMID 27795405). Strain ATCC 2001. Condition: Grown overnight in SD medium, then 10⁷ cells/ml were cultured in iron-free citrate-buffered SD (pH 5.8) supplemented with 5 µM FeCl3 and grown for 4 h at 37°C and 180 rpm, followed by 1 h in iron-free SD (iron starvation condition). Transcription factor gene deletion. Genes negatively regulated (114):
ADI1, AED1, AQY1, ARO8, ATG14, CAGL0A00297g, CAGL0A00341g, CAGL0A00363g, CAGL0A02574g, CAGL0A04301g, CAGL0B01100g, CAGL0B02629g, CAGL0B03597g, CAGL0B04059g, CAGL0B04213g, CCC1, CAGL0C02013g, CAGL0C03245g, CAGL0C03674g, CAGL0C04873g, CAGL0C04939g, CAGL0C05555g, CAGL0D00990g, CAGL0D01232g, CAGL0D03982g,
CAGL0D05192g, CAGL0D05318g, CAGL0D06512g, CAGL0E00649g, CAGL0E02651g, CAGL0E06402g, CAGL0E06600g, CAGL0F04895g, CAGL0F05071g, CAGL0F07007g, CAGL0F07953g, CAGL0F09163g, CAGL0G01925g, CAGL0G02849g, CAGL0G02893g, CAGL0G03861g, CAGL0G05247g, CAGL0G05720g, CAGL0G07249g, CAGL0G07271g, CAGL0G10131g, CAGL0G10153g, CAGL0H00396g, CAGL0H01639g, CAGL0H02365g,
CAGL0H02585g, CAGL0H03245g, CAGL0H03267g, CAGL0H03927g, CAGL0H09328g, CAGL0H09460g, CAGL0H10538g, CAGL0I00924g, CAGL0I02794g, CAGL0I03784g, CAGL0I05742g, CAGL0I06831g, CAGL0I08305g, CAGL0I10626g, CAGL0J00561g, CAGL0J01331g, CAGL0J01375g, CAGL0J01397g, LAS21, CAGL0J05302g, CAGL0J05962g, CAGL0J06204g, CAGL0J08712g, CAGL0K03201g, CAGL0K03421g,
CAGL0K03465g, VHT1, CAGL0K06941g, CAGL0K08162g, CAGL0K08734g, CAGL0K09372g, CAGL0K10978g, CAGL0K12232g, CAGL0L02607g, CAGL0L02717g, CAGL0L03157g, CAGL0L04224g, CAGL0L09086g, CAGL0L09691g, CAGL0L10868g, CAGL0L12496g, CAGL0L12914g, CAGL0M00616g, CAGL0M01078g, CAGL0M02981g, YFH1, CAGL0M08426g, CAGL0M10659g, CAGL0M13167g, CAGL0M13585g,
CNA1, COX6, CTA1, CWP1.2, CYC1, GAS1, GLO1, HIS4, HXT5, MATalpha2, PEX15, PHM8, RIP1, TRP5

Microarray analysis - WT vs TF Deletion (indirect evidence; PMID 27795405). Strain ATCC 2001. Condition: Grown overnight in SD medium, then 10⁷ cells/ml were cultured in iron-free citrate-buffered SD (pH 5.8) supplemented with 5 µM FeCl3 and grown for 4 h at 37°C and 180 rpm, followed by 2 h in iron-free SD (iron starvation condition). Transcription factor gene deletion. Genes negatively regulated (114):
ADI1, AED1, AQY1, ARO8, ATG14, CAGL0A00297g, CAGL0A00341g, CAGL0A00363g, CAGL0A02574g, CAGL0A04301g, CAGL0B01100g, CAGL0B02629g, CAGL0B03597g, CAGL0B04059g, CAGL0B04213g, CCC1, CAGL0C02013g, CAGL0C03245g, CAGL0C03674g, CAGL0C04873g, CAGL0C04939g, CAGL0C05555g, CAGL0D00990g, CAGL0D01232g, CAGL0D03982g,
CAGL0D05192g, CAGL0D05318g, CAGL0D06512g, CAGL0E00649g, CAGL0E02651g, CAGL0E06402g, CAGL0E06600g, CAGL0F04895g, CAGL0F05071g, CAGL0F07007g, CAGL0F07953g, CAGL0F09163g, CAGL0G01925g, CAGL0G02849g, CAGL0G02893g, CAGL0G03861g, CAGL0G05247g, CAGL0G05720g, CAGL0G07249g, CAGL0G07271g, CAGL0G10131g, CAGL0G10153g, CAGL0H00396g, CAGL0H01639g, CAGL0H02365g,
CAGL0H02585g, CAGL0H03245g, CAGL0H03267g, CAGL0H03927g, CAGL0H09328g, CAGL0H09460g, CAGL0H10538g, CAGL0I00924g, CAGL0I02794g, CAGL0I03784g, CAGL0I05742g, CAGL0I06831g, CAGL0I08305g, CAGL0I10626g, CAGL0J00561g, CAGL0J01331g, CAGL0J01375g, CAGL0J01397g, LAS21, CAGL0J05302g, CAGL0J05962g, CAGL0J06204g, CAGL0J08712g, CAGL0K03201g, CAGL0K03421g,
CAGL0K03465g, VHT1, CAGL0K06941g, CAGL0K08162g, CAGL0K08734g, CAGL0K09372g, CAGL0K10978g, CAGL0K12232g, CAGL0L02607g, CAGL0L02717g, CAGL0L03157g, CAGL0L04224g, CAGL0L09086g, CAGL0L09691g, CAGL0L10868g, CAGL0L12496g, CAGL0L12914g, CAGL0M00616g, CAGL0M01078g, CAGL0M02981g, YFH1, CAGL0M08426g, CAGL0M10659g, CAGL0M13167g, CAGL0M13585g,
CNA1, COX6, CTA1, CWP1.2, CYC1, GAS1, GLO1, HIS4, HXT5, MATalpha2, PEX15, PHM8, RIP1, TRP5

Microarray analysis - WT vs TF Deletion (indirect evidence; PMID 27795405). Strain ATCC 2001. Condition: Grown overnight in SD medium, then 10⁷ cells/ml were cultured in iron-free citrate-buffered SD (pH 5.8) supplemented with 5 µM FeCl3 and grown for 4 h at 37°C and 180 rpm, followed by 30 min in iron-free SD (iron starvation condition). Transcription factor gene deletion. Genes positively regulated (40):
ARG8, AWP6, SEF1, CAGL0C01551g, CAGL0C02541g, CAGL0C02623g, CAGL0C02651g, CAGL0D00726g, ISA1, CAGL0F06237g, CAGL0F06501g, CAGL0G00418g, IDH1, CAGL0G02783g, CAGL0G04191g, CAGL0G08195g, CAGL0G08228g, CAGL0G08492g, CAGL0H02491g, CAGL0H03509g, CAGL0H05951g, IDH2, CAGL0I08767g, CAGL0I09174g, CAGL0J01699g,
CAGL0J02816g, CAGL0J04532g, CAGL0J05478g, CAGL0J06666g, CAGL0J07980g, CAGL0J09460g, CAGL0J10802g, CAGL0K02409g, CAGL0K12056g, CAGL0L05742g, CAGL0L09669g, CAGL0L10692g, CAGL0M12254g, DUR31, RPN10

Microarray analysis - WT vs TF Deletion (indirect evidence; PMID 27795405). Strain ATCC 2001. Condition: Grown overnight in SD medium, then 10⁷ cells/ml were cultured in iron-free citrate-buffered SD (pH 5.8) supplemented with 5 µM FeCl3 and grown for 4 h at 37°C and 180 rpm, followed by 4 h in iron-free SD (iron starvation condition). Transcription factor gene deletion. Genes negatively regulated (42):
AWP12, BAT2, BMT2, APS1, CAGL0C01925g, CAGL0C02607g, CAGL0C03630g, CAGL0D00176g, CAGL0E00495g, CAGL0E01991g, CAGL0E02123g, CAGL0E02255g, CAGL0E03542g, CAGL0F02959g, CAGL0F03619g, CAGL0F05599g, CAGL0G03685g, CAGL0G06402g, CAGL0G07227g, CAGL0G08382g, CAGL0G10197g, CAGL0H00110g, CAGL0H01639g, CAGL0H01661g, CAGL0H05379g,
CAGL0H08778g, CAGL0H09020g, CAGL0I02794g, CAGL0J01221g, CAGL0J02420g, CAGL0J03894g, CAGL0J05346g, CAGL0J06248g, CAGL0K01771g, VHT1, CAGL0K05555g, CAGL0L09086g, CAGL0L12518g, CAGL0M05995g, CAGL0M07425g, HSP10, PYK1

Microarray analysis - WT vs TF Deletion (indirect evidence; PMID 27795405). Strain ATCC 2001. Condition: Grown overnight in SD medium, then 10⁷ cells/ml were cultured in iron-free citrate-buffered SD (pH 5.8) supplemented with 5 µM FeCl3 and grown for 4 h at 37°C and 180 rpm. Transcription factor gene deletion. Genes negatively regulated (50):
BNA3, BNR1, CAGL0A02024g, CAGL0B00682g, CAGL0B03619g, CAGL0C01881g, CAGL0C03696g, CAGL0C05555g, CAGL0D02728g, CAGL0D04004g, CAGL0E00429g, CAGL0F06721g, ASK10, CAGL0G03883g, CAGL0G05401g, CAGL0G06006g, CAGL0G07040g, CAGL0H00913g, CAGL0H06611g, CAGL0H07623g, CAGL0H08844g, CAGL0I01276g, CAGL0I05698g, CAGL0I08745g, CAGL0I09130g,
CAGL0I10582g, CAGL0I10604g, CAGL0J00187g, CAGL0J00583g, CAGL0J01397g, CAGL0J05082g, CAGL0J08316g, CAGL0K06017g, CAGL0K06853g, CAGL0K10318g, CAGL0K12342g, CAGL0L01529g, CAGL0L02827g, CAGL0L03377g, CWH43, CAGL0L13134g, CAGL0M02541g, CAGL0M03355g, CAGL0M05247g, CAGL0M06193g, CAGL0M08206g, CDC21, HOM6, MET22, ZWF1
